Organism: Bacillus subtilis 168
Source: DBTBS 4.1

Genes
Genes Synonyms Direction Genome position Function COG ID
ydbS
+ 512814..513293 COG3402S
ydbT
+ 513283..514764 COG3428S

Operon evidence: downstream gene is on the opposite strand
Reference: Cao M, et al. (2002), Genbank AB001488
Comments: No experimental evidence that ydbS and ydbT belong to the same operon; Genbank AB001488 does not list a terminator after ydbT

Promoters

Binding factor Regulation Location Absolute position Binding seq.(cis-element) Experimental evidence
SigW Promoter -38:+5 512749..512791 AAGAATGAAACCTTTCTGTAAAAGAGACGTATAAATAACGACG Huang X, et al. (1999): S1
Cao M, et al. (2002): AR

Terminator

Terminator sequence Absolute position Position from stop codon Free energy [kcal/mol] Downstream of
TCTGAAGCGGCGGTTAATACCGCCGCTCTTTTTTTTGCACGCA
     >>>>>>>>>    <<<<<<<<<
515008..515029
244..265
-19.1
ydbT

Regulated operon: ydbST
